Organism: Shewanella piezotolerans (strain WP3 / JCM 13877)

Member: S-adenosylmethionine:tRNA ribosyltransferase-isomerase, gene queA (swp_1676), UniProt B8CLC4, EC 2.4.99.17
  7-aminomethyl-7-carbaguanosine(34) in tRNA + S-adenosyl-L-methionine = epoxyqueuosine(34) in tRNA + adenine + L-methionine + 2 H(+) [RHEA:32155]
  Location: Cytoplasm
  Evidence for the pathway: by sequence model
Member: Queuine tRNA-ribosyltransferase, gene tgt (swp_1677), UniProt B8CLC5, EC 2.4.2.29
  7-aminomethyl-7-carbaguanine + guanosine(34) in tRNA = 7-aminomethyl-7-carbaguanosine(34) in tRNA + guanine [RHEA:24104]
  Cofactors: Zn(2+)
  Function: Catalyzes the base-exchange of a guanine (G) residue with the queuine precursor 7-aminomethyl-7-deazaguanine (PreQ1) at position 34 (anticodon wobble position) in tRNAs with GU(N) anticodons (tRNA-Asp, -Asn, -His and -Tyr). Catalysis occurs through a double-displacement mechanism. The nucleophile active site attacks the C1' of nucleotide 34 to detach the guanine base from the RNA, forming a covalent enzyme-RNA intermediate. The proton acceptor active site deprotonates the incoming PreQ1, allowing a nucleophilic attack on the C1' of the ribose to form the product. After dissociation, two additional enzymatic reactions on the tRNA convert PreQ1 to queuine (Q), resulting in the hypermodified nucleoside queuosine (7-(((4,5-cis-dihydroxy-2-cyclopenten-1-yl)amino)methyl)-7-deazaguanosine).
  Evidence for the pathway: by sequence model

Pathway: tRNA-queuosine biosynthesis (trna modification) in Shewanella piezotolerans (strain WP3 / JCM 13877).
